MNXR199739: reaction in the MetaNetX namespace

Reaction: a holo-[L-cysteinyl-carrier protein] + CO2 + curacin intermediate-[CurG polyketide synthase] + NADP(+) + CoA = malonyl-CoA + a holo acp domain within [CurG polyketide synthase] + a 2-[(1R,2S)-2-methylcyclopropyl]-4,5-dihydro-1,3-thiazole-4-carboxyl--[L-cysteinyl-carrier protein] + 2 H(+) + NADPH
Mass and charge balanced.
Compounds:
- a holo-[L-cysteinyl-carrier protein] (MNXM1089873; metacycM:holo-Cysteinyl-Carrier-Proteins), C14H25N3O8PS*2, charge -1, SMILES [*]N[C@@H](COP(=O)([O-])OCC(C)(C)[C@@H](O)C(=O)NCCC(=O)NCCS)C([*])=O
- CO2 (MNXM13; chebi:16526), CO2, charge 0, SMILES O=C=O
- curacin intermediate-[CurG polyketide synthase] (MNXM1562681; metacycM:Acyl-CurG), C24H38N4O10PS2*2, charge -1, SMILES [*]N[C@@H](COP(=O)([O-])OCC(C)(C)[C@@H](O)C(=O)NCCC(=O)NCCSC(=O)C[C@H](O)[C@@H]1CSC([C@@H]2C[C@@H]2C)=N1)C([*])=O
- NADP(+) (MNXM5; chebi:58349), C21H25N7O17P3, charge -3, SMILES NC(=O)C1=CC=C[N+]([C@@H]2O[C@H](COP(=O)([O-])OP(=O)([O-])OC[C@H]3O[C@@H](N4C=NC5=C4N=CN=C5N)[C@H](OP(=O)([O-])[O-])[C@@H]3O)[C@@H](O)[C@H]2O)=C1
- CoA (MNXM727276; chebi:57287), C21H32N7O16P3S, charge -4, SMILES CC(C)(COP(=O)([O-])OP(=O)([O-])OC[C@H]1O[C@@H](N2C=NC3=C2N=CN=C3N)[C@H](O)[C@@H]1OP(=O)([O-])[O-])[C@@H](O)C(=O)NCCC(=O)NCCS
- malonyl-CoA (MNXM1106093; chebi:57384), C24H33N7O19P3S, charge -5, SMILES CC(C)(COP(=O)([O-])OP(=O)([O-])OC[C@H]1O[C@@H](N2C=NC3=C2N=CN=C3N)[C@H](O)[C@@H]1OP(=O)([O-])[O-])[C@@H](O)C(=O)NCCC(=O)NCCSC(=O)CC(=O)[O-]
- a holo acp domain within [CurG polyketide synthase] (MNXM1562829; metacycM:CurG-ACP-Domain), C14H25N3O8PS*2, charge -1, SMILES [*]N[C@@H](COP(=O)([O-])OCC(C)(C)[C@@H](O)C(=O)NCCC(=O)NCCS)C([*])=O
- a 2-[(1R,2S)-2-methylcyclopropyl]-4,5-dihydro-1,3-thiazole-4-carboxyl--[L-cysteinyl-carrier protein] (MNXM1562991; metacycM:Methylcyclopropyl-dihydro-thiazole-4-carboxyl-PCP), C22H34N4O9PS2*2, charge -1, SMILES [*]N[C@@H](COP(=O)([O-])OCC(C)(C)[C@@H](O)C(=O)NCCC(=O)NCCSC(=O)C1CSC([C@@H]2C[C@@H]2C)=N1)C([*])=O
- H(+) (MNXM1; mnx:PROTON), H, charge 1, SMILES [H+]
- NADPH (MNXM738702; chebi:57783), C21H26N7O17P3, charge -4, SMILES NC(=O)C1=CN([C@@H]2O[C@H](COP(=O)([O-])OP(=O)([O-])OC[C@H]3O[C@@H](N4C=NC5=C4N=CN=C5N)[C@H](OP(=O)([O-])[O-])[C@@H]3O)[C@@H](O)[C@H]2O)C=CC1

The same reaction in each source database:
- MetaCyc RXN-23047: a 2-[(1R,2S)-2-methylcyclopropyl]-4,5-dihydro-1,3-thiazole-4-carboxyl--[L-cysteinyl-carrier protein] + a holo acp domain within [CurG polyketide synthase] + malonyl-CoA + NADPH + 2 H+ => curacin intermediate-[CurG polyketide synthase] + a holo-[L-cysteinyl-carrier protein] + CO2 + coenzyme A + NADP+
